# 6-deoxoteasterone,NADPH---hemoprotein reductase:oxygen oxidoreductase (teasterone-forming)
KEGG reaction R07455

Equation
6-Deoxoteasterone + 2 Oxygen + 2 [Reduced NADPH---hemoprotein reductase] <=> Teasterone + 3 H2O + 2 [Oxidized NADPH---hemoprotein reductase]

Compounds
- H2O (C00001, H2O)
- Oxygen (C00007, O2)
- [Reduced NADPH---hemoprotein reductase] (C03024)
- [Oxidized NADPH---hemoprotein reductase] (C03161)
- Teasterone (C15791, C28H48O4)
- 6-Deoxoteasterone (C15799, C28H50O3)

Substrate-product pairs
- Teasterone / 6-Deoxoteasterone (RC02079)

Pathways
- Brassinosteroid biosynthesis (map00905)

Enzymes
- brassinosteroid 6-oxygenase (EC 1.14.14.179)

Orthologs
- brassinosteroid 6-oxygenase (CYP85A1, BR6OX1, K09590): Arabidopsis BR6OX1
- brassinosteroid 6-oxygenase / brassinolide synthase (CYP85A2, BR6OX2, K12640): Arabidopsis BR6OX2

Comment
- possibly two-step reaction (similar to R10669, R07450+R07451)

Cross-references
- RHEA: 70046
